# FGFR1
Organism: Homo sapiens
Identifier: P11362
Protein name: Fibroblast growth factor receptor 1

Regulation collected from pathway and interaction resources:
- FGFR1 (Fibroblast growth factor receptor 1) activates FGFR1 [BioGRID, DIP, HINT, HPRD, IntAct, Kinexus, Lit-BM-17, PhosphoSite, SIGNOR, dbPTM, iPTMnet, phosphoELM; PMID 1309784, 19224897, 21621521, 26300540, 8622701, 8752212, 20133753, 10464310, 10490103, 10830168, 10918587, 11030354, 18287029, 19665973, 20121196, 21454610, 21936542, 22612866, 24900792, 25169980, 25465127, 25686244, 25760602, 26080733, 26097890, 26203596, 26272615, 26992226, 28521156, 28769084, 29119993, 29247039, 29562726, 29733511, 30600916, 31335138, 31413803, 34038603, 34780700, 36698015, 37286607, 38172256, 8321198, 9139660, 9774334, 12181353, 12601080, 7516330, 19696444, 11459840, 9880324, 10652257, 16507368, 1656221, 8443592, 18083107]
- FGF1 (Fibroblast growth factor 1) activates FGFR1 [BioGRID, CellCall, CellChatDB, CellPhoneDB, CellTalkDB, DIP, DLRP, EMBRACE, Fantom5, HINT, HPMR, HPRD, ICELLNET, IntAct, KEGG, Lit-BM-17, Ramilowski2015, Reactome, SIGNOR, SPIKE, STRING, SignaLink3, Wang, connectomeDB2020, iTALK; PMID 10336501, 11032250, 8663044, 8756477, 1309595, 1383494, 9624181, 16597617, 25772309, 10830168, 1722683, 22244757, 7730326, 10748122, 11030354, 11714710, 14613973, 1697263, 1709094, 18261743, 18441324, 22057274, 22955284, 28769084, 33961781, 8321198, 8576175, 8692946, 25241761, 23597563, 18940940, 16189514, 21071413, 23331499]
- FGF2 (Fibroblast growth factor 2) activates FGFR1 [BioGRID, CellCall, CellChatDB, CellPhoneDB, CellTalkDB, DIP, DLRP, EMBRACE, Fantom5, HINT, HPRD, ICELLNET, IntAct, KEGG, Lit-BM-17, Ramilowski2015, Reactome, SPIKE, STRING, Wang, connectomeDB2020, iTALK; PMID 10950949, 11030354, 11786412, 14505356, 15096041, 16829530, 8868466, 9174056, 16597617, 25772309, 10574979, 17086194, 1722683, 7730326, 10490103, 10748122, 14613973, 1697263, 1709094, 19627396, 19696444, 23597563, 26267536, 7520751, 8609172, 8692946, 23597562, 17145710]
- PRKCE (Protein kinase C epsilon type) inhibits (majority of sources) or activates FGFR1 [ACSN, PhosphoSite, SIGNOR, iPTMnet; PMID 11313945, 11447289, 11940581, 12040186, 12845332, 14585353, 15567848, 16488589, 17496910, 19568798, 19615955, 21386996, 6321473, 8321321, 23564461]
- FGF23 (Fibroblast growth factor 23) activates FGFR1 [BioGRID, CellCall, CellChatDB, CellTalkDB, DIP, EMBRACE, Fantom5, HINT, HPMR, ICELLNET, KEGG, Lit-BM-17, Ramilowski2015, Reactome, STRING, Wang, connectomeDB2020, iTALK; PMID 16081635, 27879395, 16597617, 25772309, 19966287, 29342138, 37286607, 22393163]
- FGF4 (Fibroblast growth factor 4) acts on FGFR1 [CellCall, CellChatDB, CellPhoneDB, CellTalkDB, DLRP, Fantom5, HINT, HPMR, HPRD, ICELLNET, Ramilowski2015, Reactome, Wang, connectomeDB2020, iTALK; PMID 1148603311486030, 16597617, 25772309, 10748122, 14613973, 11486033]
- FOS (Protein c-Fos) acts on FGFR1 [ACSN; PMID 11274345, 12738796, 16393692, 17439715, 18039929, 8545107]
- JUN (Transcription factor Jun) acts on FGFR1 [ACSN; PMID 11274345, 12738796, 17439715, 18039929, 20506250, 8545107]
- MAPK14 (Mitogen-activated protein kinase 14) inhibits FGFR1 [ACSN, Kinexus, PhosphoSite, RLIMS-P, SIGNOR, Sparser, iPTMnet; PMID 11274345, 12738796, 15187187, 18039929, 18411303, 20626350]
- FGF8 (Fibroblast growth factor 8) acts on FGFR1 [CellCall, CellChatDB, CellTalkDB, DIP, Fantom5, HPMR, HPRD, ICELLNET, Ramilowski2015, Reactome, STRING, Wang, connectomeDB2020, iTALK; PMID 16597617, 25772309, 22244757, 10574949, 8290257]
- FGF9 (Fibroblast growth factor 9) acts on FGFR1 [CellCall, CellChatDB, CellTalkDB, DLRP, EMBRACE, Fantom5, HINT, HPRD, ICELLNET, Ramilowski2015, Reactome, Wang, connectomeDB2020, iTALK; PMID 10574949, 16597617, 25772309, 14613973, 28757146]
- RPS6KA3 (Ribosomal protein S6 kinase alpha-3) inhibits FGFR1 [HINT, Lit-BM-17, PhosphoSite, RLIMS-P, SIGNOR, Sparser, iPTMnet; PMID 24141780, 32707033, 33961781, 30577533, 31146385]
- ANOS1 (Anosmin-1) acts on FGFR1 [BioGRID, CellTalkDB, Cellinker, Fantom5, HINT, IntAct, Lit-BM-17, Ramilowski2015, STRING, connectomeDB2020, iTALK; PMID 20874775, 23189990, 19696444, 15548653]
- FGF3 (Fibroblast growth factor 3) acts on FGFR1 [CellCall, CellChatDB, CellTalkDB, DLRP, Fantom5, HPMR, HPRD, ICELLNET, Ramilowski2015, STRING, Wang, connectomeDB2020, iTALK; PMID 16597617, 25772309, 7592624, 8663044]
- FGF5 (Fibroblast growth factor 5) activates FGFR1 [CellCall, CellChatDB, CellPhoneDB, CellTalkDB, DIP, DLRP, EMBRACE, Fantom5, HPMR, HPRD, ICELLNET, Ramilowski2015, Reactome, SIGNOR, Wang, connectomeDB2020, iTALK; PMID 83868288386828, 16597617, 25772309, 8386828]
- KLB (Beta-klotho) activates FGFR1 [BioGRID, CellChatDB-cofactors, HINT, KEGG; PMID 17623664, 29648978, 19059246, 26272615]
- SHB (SH2 domain-containing adapter protein B) acts on FGFR1 [HPRD, HPRD-phos, PhosphoSite, iPTMnet, phosphoELM; PMID 12181353, 7516330, 8622701, 9880324]
- SPRY2 (Protein sprouty homolog 2) acts on FGFR1 [ACSN, Wang; PMID 11447289, 11997436, 15173823, 17496910]
- FGF10 (Fibroblast growth factor 10) acts on FGFR1 [CellCall, CellChatDB, CellTalkDB, DLRP, EMBRACE, ICELLNET, LRdb, Wang, connectomeDB2020, iTALK; PMID 16597617, 25772309, 30809251]
- FGF17 (Fibroblast growth factor 17) activates FGFR1 [CellCall, CellChatDB, CellTalkDB, DLRP, EMBRACE, Fantom5, HPRD, ICELLNET, Ramilowski2015, Reactome, Wang, connectomeDB2020, iTALK; PMID 10751172, 16597617, 25772309]
- FGF18 (Fibroblast growth factor 18) activates FGFR1 [CellCall, CellChatDB, CellTalkDB, DLRP, EMBRACE, Fantom5, HPRD, ICELLNET, Ramilowski2015, Wang, connectomeDB2020, iTALK; PMID 10751172, 16597617, 25772309]
- FGF19 (Fibroblast growth factor 19) activates FGFR1 [CellCall, CellChatDB, CellTalkDB, DLRP, EMBRACE, ICELLNET, LRdb, Ramilowski2015, Wang, connectomeDB2020, iTALK; PMID 16597617, 22442730, 25772309]
- FGF20 (Fibroblast growth factor 20) activates FGFR1 [CellCall, CellChatDB, CellTalkDB, Cellinker, ICELLNET, LRdb, Reactome, Wang, connectomeDB2020; PMID 16597617, 25772309, 31276493]
- FGF21 (Fibroblast growth factor 21) activates FGFR1 [CellCall, CellChatDB, CellTalkDB, Cellinker, ICELLNET, KEGG, LRdb, Wang; PMID 16597617, 22442730, 25772309]
- FGF6 (Fibroblast growth factor 6) acts on FGFR1 [CellCall, CellChatDB, CellPhoneDB, CellTalkDB, DLRP, EMBRACE, Fantom5, HPRD, ICELLNET, Ramilowski2015, Reactome, STRING, Wang, connectomeDB2020, iTALK; PMID 8663044, 16597617, 25772309]
- FGF7 (Fibroblast growth factor 7) acts on FGFR1 [CellCall, CellChatDB, CellTalkDB, Cellinker, EMBRACE, Fantom5, HPRD, Ramilowski2015, STRING, Wang, connectomeDB2020, iTALK; PMID 8663044, 16597617, 25772309]
- MAPK3 (Mitogen-activated protein kinase 3) inhibits FGFR1 [PhosphoSite, REACH, SIGNOR, Sparser, Wang, iPTMnet; PMID 18411303, 23405013, 27342992]
- NCAM1 (Neural cell adhesion molecule 1) activates FGFR1 [BioGRID, CellChatDB, CellPhoneDB, CellTalkDB, Fantom5, HPRD, ICELLNET, Ramilowski2015, STRING, Wang, connectomeDB2020, iTALK; PMID 12121226, 12791257, 18593816]
- CTNNB1 (Catenin beta-1) activates FGFR1 [IntAct, Lit-BM-17, SPIKE, Wang; PMID 11401320, 25241761]
- E2F4 (Transcription factor E2F4) inhibits FGFR1 [ACSN, SPIKE; PMID 15580623, 18319725]
- EGFR (Epidermal growth factor receptor) acts on FGFR1 [Cellinker, NetworKIN; PMID 21868365, 17570479]
- FGF16 (Fibroblast growth factor 16) activates FGFR1 [CellCall, CellChatDB, CellTalkDB, DLRP, EMBRACE, ICELLNET, LRdb, Wang, iTALK; PMID 16597617, 25772309]
- FGFRL1 (Fibroblast growth factor receptor-like 1) acts on FGFR1 [Cellinker; PMID 24026051, 30217817]
- FRS3 (Fibroblast growth factor receptor substrate 3) acts on FGFR1 [Cellinker, HPRD; PMID 9660748, 10629055]
- HSPG2 (Basement membrane-specific heparan sulfate proteoglycan core protein) acts on FGFR1 [CellTalkDB, Cellinker; PMID 19591432, 15096041]
- KL (Klotho) activates FGFR1 [CellChatDB-cofactors, HINT, KEGG; PMID 29342138, 37286607]
- L1CAM (Neural cell adhesion molecule L1) acts on FGFR1 [BioGRID, Cellinker; PMID 18222703, 23212305]
- MAPK1 (Mitogen-activated protein kinase 1) inhibits FGFR1 [PhosphoSite, REACH, RLIMS-P, SIGNOR, Sparser, Wang, iPTMnet; PMID 23405013, 27342992]
- RPS6KA1 (Ribosomal protein S6 kinase alpha-1) acts on FGFR1 [HINT, HPRD, PhosphoPoint; PMID 15117958, 19261810]
- DUSP26 (Dual specificity protein phosphatase 26) inhibits FGFR1 [SIGNOR; PMID 28701747]
- E2F1 (Transcription factor E2F1) activates FGFR1 [SPIKE; PMID 19303924]
- EPHA1 (Ephrin type-A receptor 1) acts on FGFR1 [Cellinker; PMID 26024354]
- EPHA2 (Ephrin type-A receptor 2) acts on FGFR1 [Cellinker; PMID 26024354]
- EPHA3 (Ephrin type-A receptor 3) acts on FGFR1 [Cellinker; PMID 26024354]
- EPHA4 (Ephrin type-A receptor 4) acts on FGFR1 [HPRD, PhosphoPoint; PMID 16365308]
- EPHA5 (Ephrin type-A receptor 5) acts on FGFR1 [Cellinker; PMID 26024354]
- EPHA7 (Ephrin type-A receptor 7) acts on FGFR1 [Cellinker; PMID 26024354]
- FGF11 (Fibroblast growth factor 11) acts on FGFR1 [CellTalkDB, DLRP, EMBRACE, LRdb, Wang, iTALK; PMID 16597617]
- FGF12 (Fibroblast growth factor 12) acts on FGFR1 [CellTalkDB, DLRP, EMBRACE, LRdb, Wang, iTALK; PMID 16597617]
- FGF13 (Fibroblast growth factor 13) acts on FGFR1 [CellTalkDB, DLRP, EMBRACE, LRdb, Wang, iTALK; PMID 16597617]
- FGF14 (Fibroblast growth factor 14) acts on FGFR1 [CellTalkDB, DLRP, LRdb, Wang, iTALK; PMID 16597617]
- FGF22 (Fibroblast growth factor 22) activates FGFR1 [CellCall, CellTalkDB, LRdb, Wang, connectomeDB2020; PMID 16597617]
- IL17RD (Interleukin-17 receptor D) inhibits FGFR1 [CellChatDB-cofactors, HPRD, Wang; PMID 12604616]
- MMP2 (72 kDa type IV collagenase) acts on FGFR1 [CellTalkDB, HPRD, HPRD-phos; PMID 8692946]
- MYC (Myc proto-oncogene protein) inhibits FGFR1 [SPIKE; PMID 17093053]
- NECTIN1 (Nectin-1) acts on FGFR1 [Cellinker; PMID 22955284]
- PDGFRA (Platelet-derived growth factor receptor alpha) acts on FGFR1 [Cellinker; PMID 16322476]
- PTK7 (Inactive tyrosine-protein kinase 7) acts on FGFR1 [Cellinker; PMID 31490704]
- SPARC (SPARC) acts on FGFR1 [Cellinker; PMID 14505356]
- TNFRSF12A (Tumor necrosis factor receptor superfamily member 12A) acts on FGFR1 [Cellinker; PMID 24571920]
- Signalling regulators without a cited paper, each activates FGFR1: AVPR2 [KEGG]; CTNNA1, CTNND1, EGF, FURIN, HASPIN, HGF, IGF1, INS, JUP, PDGFA, PDGFB, PDGFC, PDGFD, TGFA [Wang]
- Signalling regulators without a cited paper, each acts on FGFR1: BMX [HPRD, PhosphoSite, iPTMnet, phosphoELM]
- Signalling regulators without a cited paper, each inhibits FGFR1: SRC [Wang]
- SP1 (Transcription factor Sp1) induces transcription of FGFR1 [ExTRI, NTNU.Curated, TFactS, TRRUST, DoRothEA confidence D; PMID 11756440, 12799440, 15811856, 17628354, 18811981, 22433836, 22689881, 23569208, 3071490, 8089200]
- E2F4 (Transcription factor E2F4) represses transcription of FGFR1 [ExTRI, NTNU.Curated, PAZAR, DoRothEA confidence D; PMID 15580623, 15811856, 21655096]
- TEAD4 (Transcriptional enhancer factor TEF-3) induces transcription of FGFR1 [ExTRI, GEREDB, NTNU.Curated; PMID 19285023, 22433836]
- ATF1 (Cyclic AMP-dependent transcription factor ATF-1) induces transcription of FGFR1 [ExTRI, NTNU.Curated; PMID 9398163]
- E2F1 (Transcription factor E2F1) induces transcription of FGFR1 [DoRothEA-A, ExTRI, HTRI, HTRIdb, NTNU.Curated, Pavlidis2021, TFactS, TRRUST, DoRothEA confidence A; PMID 19303924]
- FGF2 (Fibroblast growth factor 2) represses transcription of FGFR1 [GOA; PMID 24463821]
- FOXP3 (Forkhead box protein P3) regulates transcription of FGFR1 [HTRIdb; PMID 20554955]
- KLF10 (Krueppel-like factor 10) represses transcription of FGFR1 [ExTRI, NTNU.Curated, TRRUST, DoRothEA confidence D; PMID 23569208]
- RARG (Retinoic acid receptor gamma) induces transcription of FGFR1 [ExTRI, JASPAR, RegNetwork, TRED, DoRothEA confidence C; PMID 23264745]
- RB1 (Retinoblastoma-associated protein) represses transcription of FGFR1 [TRRUST; PMID 19303924]
- TEAD1 (Transcriptional enhancer factor TEF-1) induces transcription of FGFR1 [ExTRI, NTNU.Curated; PMID 19285023]
- hsa-miR-424-5p targets the mRNA of FGFR1 [miRTarBase, miRecords; PMID 20065103, 23263626, 23803556, 21885851]
- hsa-miR-214 targets the mRNA of FGFR1 [miRTarBase; PMID 23962428, 24616020, 31492847]
- hsa-miR-133b targets the mRNA of FGFR1 [miRTarBase; PMID 23296701]
- hsa-miR-149 targets the mRNA of FGFR1 [miRTarBase; PMID 24463821]
- hsa-miR-149* targets the mRNA of FGFR1 [miRTarBase; PMID 24463821]
- hsa-miR-16 targets the mRNA of FGFR1 [miRTarBase, miRecords; PMID 21885851]
- hsa-miR-198 targets the mRNA of FGFR1 [miRTarBase; PMID 24357456]
- hsa-miR-503 targets the mRNA of FGFR1 [miRTarBase; PMID 23263626]
- hsa-miR-652-3p targets the mRNA of FGFR1 [miRTarBase; PMID 31777550]
- 135461425 inhibits FGFR1 [SIGNOR; PMID 22037378]
- Small molecules without a cited paper, each acts on FGFR1: 10113978, 11167602, 11707110, 148124, 216239, 24826799, 25141092, 3062316, 3081361, 36314, 36462, 5284616, 53235510, 5329102, 56649450, 67462786, 68165256, 71621331, 71731823, 86705695, 9823820, 9829523 [CancerDrugsDB]
- Phosphorylation at Tyr63 by FGFR1 [KEA; PMID 12601080]
- Phosphorylation at Tyr65 by FGFR1 [KEA; PMID 12601080]
- Phosphorylation at Tyr152 by FGFR1 [KEA; PMID 12601080]
- Phosphorylation at Tyr154 by FGFR1 [KEA, PhosphoSite, SIGNOR, phosphoELM; PMID 12601080, 8443592]
- Phosphorylation at Tyr189 by FGFR1 [KEA; PMID 12601080]
- Phosphorylation at Tyr191 by FGFR1 [KEA; PMID 12601080]
- Phosphorylation at Tyr216 by FGFR1 [KEA; PMID 12601080]
- Phosphorylation at Tyr218 by FGFR1 [KEA; PMID 12601080]
- Cleavage at Val277 by MMP2 [HPRD; PMID 8692946]
- Phosphorylation at Tyr278 by FGFR1 [KEA; PMID 12601080]
- Cleavage at Val279 by MMP2 [HPRD; PMID 8692946]
- Phosphorylation at Tyr280 by FGFR1 [KEA, SIGNOR, phosphoELM; PMID 12601080]
- Phosphorylation at Tyr305 by FGFR1 [KEA; PMID 12601080]
- Phosphorylation at Tyr307 by FGFR1 [KEA, SIGNOR, phosphoELM; PMID 12601080, 8443592]
- Phosphorylation at Tyr311 by FGFR1 [PhosphoSite, phosphoELM]
- Phosphorylation at Tyr338 by FGFR1 [PhosphoSite, phosphoELM]
- Cleavage at Val366 by MMP2 [HPRD; PMID 8692946]
- Phosphorylation at Tyr372 by FGFR1 [KEA; PMID 12601080, 8622701, 9880324]
- Phosphorylation at Tyr374 by FGFR1 [KEA; PMID 12601080, 8622701, 9880324]
- Phosphorylation at Tyr461 by FGFR1 [KEA; PMID 12601080, 8622701, 9880324]
- Phosphorylation at Tyr463 by FGFR1 [KEA, PhosphoSite, Reactome, SIGNOR, phosphoELM; PMID 12601080, 8622701, 9880324, 19224897]
- Phosphorylation at Tyr492 by FGFR1 [KEA; PMID 12601080, 8622701, 9880324]
- Phosphorylation at Tyr494 by FGFR1 [KEA, PhosphoSite, phosphoELM; PMID 12601080, 8622701, 9880324]
- Phosphorylation at Tyr496 by FGFR1 [KEA; PMID 12601080, 8622701, 9880324]
- Phosphorylation at Tyr514 by FGFR1 [KEA; PMID 12601080]
- Phosphorylation at Tyr516 by FGFR1 [KEA; PMID 12601080]
- Phosphorylation at Tyr562 by FGFR1 [KEA; PMID 12601080, 8622701, 9880324]
- Phosphorylation at Tyr563 by FGFR1 [KEA; PMID 12601080, 8622701, 9880324]
- Phosphorylation at Tyr564 by FGFR1 [KEA; PMID 12601080, 8622701, 9880324]
- Phosphorylation at Tyr565 by FGFR1 [KEA; PMID 12601080, 8622701, 9880324]
- Phosphorylation at Tyr581 by FGFR1 [KEA; PMID 12601080, 8622701, 9880324]
- Phosphorylation at Tyr583 by FGFR1 [BEL-Large-Corpus, KEA, PhosphoSite, RLIMS-P, Reactome, SIGNOR, phosphoELM; PMID 12601080, 8622701, 9880324, 15212693, 19224897]
- Phosphorylation at Tyr585 by FGFR1 [KEA, PhosphoSite, Reactome, SIGNOR, phosphoELM; PMID 12601080, 8622701, 9880324, 19224897]
- Phosphorylation at Tyr603 by FGFR1 [KEA; PMID 12601080]
- Phosphorylation at Tyr605 by FGFR1 [KEA, PhosphoSite, SIGNOR, phosphoELM; PMID 12601080]
- Phosphorylation at Tyr614 by FGFR1 [PhosphoSite, phosphoELM]
- Phosphorylation at Tyr616 by FGFR1 [PhosphoSite, phosphoELM]
- Phosphorylation at Tyr636 by FGFR1 [PhosphoSite, phosphoELM]
- Phosphorylation at Tyr639 by FGFR1 [KEA; PMID 12601080, 8622701, 9880324]
- Phosphorylation at Tyr641 by FGFR1 [KEA; PMID 12601080, 8622701, 9880324]
- Phosphorylation at Tyr651 by FGFR1 [KEA; PMID 12601080, 8622701, 9880324]
- Phosphorylation at Tyr652 by FGFR1 [KEA; PMID 12601080, 8622701, 9880324]
- Phosphorylation at Tyr653 by FGFR1 [KEA, PhosphoSite, RLIMS-P, Reactome, SIGNOR, phosphoELM; PMID 12601080, 8622701, 9880324, 16507368]; BMX [PhosphoSite]
- Phosphorylation at Tyr654 by FGFR1 [BEL-Large-Corpus, KEA, PhosphoSite, Reactome, SIGNOR, phosphoELM; PMID 12601080, 8622701, 9880324, 15212693]; BMX [PhosphoSite]
- Phosphorylation at Tyr675 by FGFR1 [KEA; PMID 12181353, 7516330, 8622701, 9880324]; SHB [HPRD, KEA; PMID 12181353, 7516330, 8622701, 9880324]
- Phosphorylation at Tyr677 by FGFR1 [KEA; PMID 11459840, 12181353, 7516330, 8622701, 9880324]; SHB [HPRD, KEA; PMID 12181353, 7516330, 8622701, 9880324]
- Phosphorylation at Tyr684 by FGFR1 [HPRD, PhosphoSite, phosphoELM]; BMX [HPRD, PhosphoSite, phosphoELM]
- Phosphorylation at Tyr685 by FGFR1 [PhosphoSite, phosphoELM]; BMX [PhosphoSite, phosphoELM]
- Phosphorylation at Tyr701 by FGFR1 [KEA; PMID 11459840]
- Phosphorylation at Tyr728 by FGFR1 [KEA; PMID 12601080, 8622701, 9880324]
- Phosphorylation at Tyr730 by FGFR1 [KEA, PhosphoSite, Reactome, SIGNOR, phosphoELM; PMID 12601080, 8622701, 9880324, 19224897]; SHB [HPRD; PMID 12181353, 7516330, 8622701]
- Phosphorylation at Tyr761 by FGFR1 [PhosphoSite, phosphoELM]
- Phosphorylation at Tyr764 by FGFR1 [KEA; PMID 12181353, 7516330, 8622701, 9880324]; SHB [HPRD, KEA; PMID 12181353, 7516330, 8622701, 9880324]
- Phosphorylation at Tyr766 by FGFR1 [BEL-Large-Corpus, KEA, Li2012, PhosphoSite, RLIMS-P, Reactome, SIGNOR, phosphoELM; PMID 12601080, 8622701, 9880324, 12181353, 15212693, 19224897]
- Phosphorylation at Tyr776 by FGFR1 [KEA, Reactome; PMID 11459840]
- Phosphorylation at Ser777 by MAPK1 [PhosphoSite, REACH, RLIMS-P, SIGNOR, Sparser; PMID 23405013, 27342992]; MAPK3 [PhosphoSite, REACH, SIGNOR, Sparser; PMID 23405013, 27342992]; MAPK14 [KEA, PhosphoSite, RLIMS-P, SIGNOR, Sparser; PMID 18411303, 20626350]
- Phosphorylation at Ser779 by PRKCE [PhosphoSite, SIGNOR; PMID 23564461]
- Phosphorylation at Ser789 by RPS6KA3 [PhosphoSite, RLIMS-P, SIGNOR, Sparser; PMID 24141780, 30577533, 31146385]
- Phosphorylation at Tyr797 by FGFR1 [HPRD, PhosphoSite, phosphoELM]; SHB [HPRD, PhosphoSite, phosphoELM]
- Phosphorylation at Ser808 by MAPK1 [PhosphoSite]; MAPK3 [PhosphoSite]; MAPK14 [PhosphoSite]
- Phosphorylation at Ser810 by PRKCE [PhosphoSite]
- Binding partners, no direction known: HTR1A [HINT, IntAct, Lit-BM-17; PMID 22035699, 25485703, 22553035]; NEDD4 [HINT, IntAct, Lit-BM-17; PMID 21765395, 19953087, 25292214]; NOSTRIN [IntAct, Lit-BM-17; PMID 22751148]

Intercellular roles and location: adhesion, cell adhesion, cell surface, extracellular, intracellular, matrix adhesion, plasma membrane, plasma membrane transmembrane, receptor, transmembrane, transmembrane predicted
SIGNOR pathways: Luminal Breast Cancer
NetPath pathways: Fibroblast growth factor-1 (FGF1)
SignaLink pathways: Receptor tyrosine kinase